Relations of Homo sapiens CENPS-CORT in Comparative Toxicogenomics Database, through Pathway Commons

CENPS-CORT is affected by acrylamide [PMID 32763439]; benzo[a]pyrene [PMID 27901495]; bisphenol A [PMID 31601247]; fulvestrant [PMID 31601247]; urethane [PMID 28818685].